Pathway: UMP biosynthesis via de novo pathway
Organism: Macrococcoides caseolyticum (strain JCSC5402) (Macrococcus caseolyticus)

Class: Pyrimidine metabolism

Sub-pathway: (S)-dihydroorotate from bicarbonate
Step 1 of 3: Carbamoyl phosphate synthase large chain, gene carB (MCCL_0773), UniProt B9EB69, EC 6.3.4.16, 6.3.5.5
  hydrogencarbonate + L-glutamine + 2 ATP + H2O = carbamoyl phosphate + L-glutamate + 2 ADP + phosphate + 2 H(+) [RHEA:18633]
  hydrogencarbonate + NH4(+) + 2 ATP = carbamoyl phosphate + 2 ADP + phosphate + 2 H(+) [RHEA:18029]
  Cofactors: Mg(2+), Mn(2+)
  Function: Large subunit of the glutamine-dependent carbamoyl phosphate synthetase (CPSase). CPSase catalyzes the formation of carbamoyl phosphate from the ammonia moiety of glutamine, carbonate, and phosphate donated by ATP, constituting the first step of 2 biosynthetic pathways, one leading to arginine and/or urea and the other to pyrimidine nucleotides. The large subunit (synthetase) binds the substrates ammonia (free or transferred from glutamine from the small subunit), hydrogencarbonate and ATP and carries out an ATP-coupled ligase reaction, activating hydrogencarbonate by forming carboxy phosphate which reacts with ammonia to form carbamoyl phosphate.
  Evidence for the pathway: by sequence model
Step 2 of 3: Aspartate carbamoyltransferase catalytic subunit, gene pyrB (MCCL_0770), UniProt B9EB66, EC 2.1.3.2
  carbamoyl phosphate + L-aspartate = N-carbamoyl-L-aspartate + phosphate + H(+) [RHEA:20013]
  Evidence for the pathway: by sequence model
Step 3 of 3: Dihydroorotase, gene pyrC (MCCL_0771), UniProt B9EB67, EC 3.5.2.3
  (S)-dihydroorotate + H2O = N-carbamoyl-L-aspartate + H(+) [RHEA:24296]
  Cofactors: Zn(2+)
  Function: Catalyzes the reversible cyclization of carbamoyl aspartate to dihydroorotate.
  Evidence for the pathway: by sequence model
